Candidate Homo sapiens genes, from OCR of the figure and alias matching: PRKACB, ADCY8, ADCY5, CREB1, ATF1, PRKACA, ADCY3, ADCY9, CREB5, ADCY10, PRKAR1B, PRKAR2A, ADCY4, CREM, CREB3L2, CREB3L3, ATF2, ADCY1, ADCY2, CREB3L4, CREB3, PRKACG, PRKAR1A, ADCY7, CREB3L1, PRKAR2B, ADCY6

Caption: Schematic representation of relaxin signaling pathways leading to activation of PPARγ. Relaxin binding to RXFP1 results in a rapid activation of adenylyl cyclase (AC), followed by a delayed phase that involves PI3K. This results in elevated cAMP levels and activation of PKA. The activated PKA phosphorylates CREB, through p38 MAPK-dependent and -independent mechanisms. The phosphorylated CREB then increases PGC1α gene expression. The elevated level of PGC1α then increases the ligand-independent transcriptional activity of PPARγ.
Paper: Relaxin Activates Peroxisome Proliferator-activated Receptor γ (PPARγ) through a Pathway Involving PPARγ Coactivator 1α (PGC1α). Sudhir Singh, et al. J Biol Chem. 2015 Jan 9;290(2):950-959. PMC4294522, FIGURE 6
Pathway figure: Schematic representation of relaxin signaling pathways leading to activation of PPARG
